Wnt5a
Organism: Mus musculus
Protein name: Protein Wnt-5a

Receptors in cell-cell communication lists:
Fzd1 (Frizzled-1): listed by Baccin 2020, Cain 2020, CellChatDB v2, CellTalkDB, ConnectomeDB2025, LIANA mouse consensus, NicheNet v1, OmniPath ligrecextra, Skelly 2018, Yuzwa 2016; ncWNT signalling; secreted signaling; KEGG: mmu04310; predicted; stimulation; Cytokine; secreted ligand; curators' verdict: correct; PMID 24032637, 25605717, 10557084
Fzd5 (Frizzled-5): listed by Baccin 2020, Cain 2020, CellChatDB v2, CellTalkDB, ConnectomeDB2025, LIANA mouse consensus, NicheNet v1, OmniPath ligrecextra, Skelly 2018, Yuzwa 2016; ncWNT signalling; secreted signaling; KEGG: mmu04310; predicted; stimulation; Cytokine; secreted ligand; curators' verdict: correct; PMID 25845934, 11092808, 25605717, 35295855, 37014927, 9054360, 23331499
Fzd2 (Frizzled-2): listed by Baccin 2020, Cain 2020, CellChatDB v2, CellTalkDB, ConnectomeDB2025, LIANA mouse consensus, NicheNet v1, OmniPath ligrecextra, Skelly 2018; ncWNT signalling; secreted signaling; KEGG: mmu04310; stimulation; Cytokine; secreted ligand; curators' verdict: correct; PMID 24032637, 19910923, 25845934, 25605717, 9389482, 2808370, 19008118
Fzd4 (Frizzled-4): listed by Baccin 2020, Cain 2020, CellChatDB v2, CellTalkDB, ConnectomeDB2025, LIANA mouse consensus, NicheNet v1, OmniPath ligrecextra, Skelly 2018; ncWNT signalling; secreted signaling; KEGG: mmu04310; stimulation; Cytokine; secreted ligand; curators' verdict: correct; PMID 25424568, 10990458, 25605717, 27458145, 28546512, 16602827, 23331499
Fzd6 (Frizzled-6): listed by Baccin 2020, Cain 2020, CellChatDB v2, CellTalkDB, ConnectomeDB2025, LIANA mouse consensus, NicheNet v1, OmniPath ligrecextra, Skelly 2018; ncWNT signalling; secreted signaling; KEGG: mmu04310; inferred from the human pair; stimulation; Cytokine; secreted ligand; curators' verdict: correct; PMID 21665003, 24873871, 39174501, 16273260
Fzd7 (Frizzled-7): listed by Baccin 2020, Cain 2020, CellChatDB v2, CellTalkDB, ConnectomeDB2025, LIANA mouse consensus, NicheNet v1, OmniPath ligrecextra, Skelly 2018; ncWNT signalling; secreted signaling; KEGG: mmu04310; stimulation; Cytokine; secreted ligand; curators' verdict: correct; PMID 28600110, 10990458, 25605717
Fzd8 (Frizzled-8): listed by Baccin 2020, Cain 2020, CellChatDB v2, CellTalkDB, ConnectomeDB2025, LIANA mouse consensus, NicheNet v1, OmniPath ligrecextra, Skelly 2018; ncWNT signalling; secreted signaling; KEGG: mmu04310; predicted; stimulation; Cytokine; secreted ligand; curators' verdict: not expressed; PMID 21518267, 20093360, 25605717
Lrp5 (Low-density lipoprotein receptor-related protein 5): listed by Baccin 2020, Cain 2020, CellTalkDB, ConnectomeDB2025, LIANA mouse consensus, NicheNet v1, OmniPath ligrecextra, Skelly 2018; inferred from the human pair; predicted; Cytokine; secreted ligand; curators' verdict: correct; PMID 19056682, 35295855, 16602827
Ryk (Inactive tyrosine-protein kinase RYK): listed by Baccin 2020, Cain 2020, CellTalkDB, ConnectomeDB2025, LIANA mouse consensus, NicheNet v1, OmniPath ligrecextra, Skelly 2018; stimulation; Cytokine; secreted ligand; curators' verdict: correct; PMID 15598975, 16723543, 29930766, 33178184, 22773843
Ror1 (Inactive tyrosine-protein kinase transmembrane receptor ROR1): listed by Baccin 2020, CellTalkDB, ConnectomeDB2025, LIANA mouse consensus, NicheNet v1, OmniPath ligrecextra, Skelly 2018; inferred from the human pair; predicted; stimulation; Cytokine; secreted ligand; curators' verdict: not expressed; PMID 26840931, 18287027, 26690702, 22343533, 23331499, 23151663, 21481194
Ror2 (Tyrosine-protein kinase transmembrane receptor ROR2): listed by Baccin 2020, CellTalkDB, ConnectomeDB2025, LIANA mouse consensus, NicheNet v1, OmniPath ligrecextra, Skelly 2018; predicted; stimulation; Cytokine; secreted ligand; curators' verdict: not expressed; PMID 26030277, 12839624, 16602827, 38780011, 39229119, 17203201, 21069266, 22017973, 20215527, 26690702, 23331499, 18606138
Fzd3 (Frizzled-3): listed by CellChatDB v2, CellTalkDB, ConnectomeDB2025, LIANA mouse consensus, NicheNet v1, OmniPath ligrecextra; ncWNT signalling; secreted signaling; KEGG: mmu04310; inferred from the human pair; predicted; stimulation; PMID 24032637, 39174501, 21903638, 17804197, 15578921, 16273260
Mcam (Cell surface glycoprotein MUC18): listed by Cain 2020, CellChatDB v2, ConnectomeDB2025, LIANA mouse consensus, OmniPath ligrecextra, Skelly 2018; ncWNT signalling; secreted signaling; inferred from the human pair; PMID 24335906
Fzd9 (Frizzled-9): listed by CellChatDB v2, CellTalkDB, ConnectomeDB2025, LIANA mouse consensus, OmniPath ligrecextra; ncWNT signalling; secreted signaling; KEGG: mmu04310; stimulation; PMID 27402827
Lrp6 (Low-density lipoprotein receptor-related protein 6): listed by Baccin 2020, CellTalkDB, ConnectomeDB2025, LIANA mouse consensus, NicheNet v1; predicted; Cytokine; secreted ligand; curators' verdict: correct; PMID 19056682, 19795512, 28143772
Adrb2 (Beta-2 adrenergic receptor): listed by LIANA mouse consensus, NicheNet v1, OmniPath ligrecextra; predicted; PMID 32196115
Fzd10 (Frizzled-10): listed by CellChatDB v2, LIANA mouse consensus, OmniPath ligrecextra; ncWNT signalling; secreted signaling; KEGG: mmu04310; stimulation
Ldlr (Low-density lipoprotein receptor): listed by LIANA mouse consensus, NicheNet v1, OmniPath ligrecextra; predicted; PMID 32196115
Antxr1 (Anthrax toxin receptor 1): listed by LIANA mouse consensus, NicheNet v1; predicted
Lrp2 (Low-density lipoprotein receptor-related protein 2): listed by LIANA mouse consensus, NicheNet v1; predicted
Ptk7 (Inactive tyrosine-protein kinase 7): listed by ConnectomeDB2025, LIANA mouse consensus; inferred from the human pair; PMID 26499793
Ptprk (Receptor-type tyrosine-protein phosphatase kappa): listed by LIANA mouse consensus, NicheNet v1; predicted
Rora (Nuclear receptor ROR-alpha): listed by Cain 2020, Yuzwa 2016
Vangl2 (Vang-like protein 2): listed by ConnectomeDB2025, LIANA mouse consensus; PMID 21316585
App (Amyloid-beta precursor protein): listed by ConnectomeDB2025; PMID 34515635
Avpr2 (Vasopressin V2 receptor): listed by NicheNet v1; predicted
Cd3d (T-cell surface glycoprotein CD3 delta chain): listed by NicheNet v1; predicted
Cd3g (T-cell surface glycoprotein CD3 gamma chain): listed by NicheNet v1; predicted
Cd4 (T-cell surface glycoprotein CD4): listed by NicheNet v1; predicted
Cftr (Cystic fibrosis transmembrane conductance regulator): listed by NicheNet v1; predicted
Chrm2 (Muscarinic acetylcholine receptor M2): listed by NicheNet v1; predicted
Dab2 (Disabled homolog 2): listed by NicheNet v1; predicted
Egfr (Epidermal growth factor receptor): listed by NicheNet v1; predicted
Epha7 (Ephrin type-A receptor 7): listed by LIANA mouse consensus
Frzb (Secreted frizzled-related protein 3): listed by NicheNet v1; predicted
Gpc4 (Glypican-4): listed by NicheNet v1; predicted
Igf2r (Cation-independent mannose-6-phosphate receptor): listed by NicheNet v1; predicted
Lpr5: listed by Baccin 2020; Cytokine; secreted ligand; curators' verdict: correct; PMID 28143772
M6pr (Cation-dependent mannose-6-phosphate receptor): listed by NicheNet v1; predicted
Notch1 (Neurogenic locus notch homolog protein 1): listed by CellTalkDB; PMID 30347193
Scarb2 (Lysosome membrane protein 2): listed by NicheNet v1; predicted
Sfrp1 (Secreted frizzled-related protein 1): listed by NicheNet v1; predicted
Tfrc (Transferrin receptor protein 1): listed by NicheNet v1; predicted
Tlr2 (Toll-like receptor 2): listed by ConnectomeDB2025; inferred from the human pair; PMID 31098409
Tlr4 (Toll-like receptor 4): listed by ConnectomeDB2025; inferred from the human pair; PMID 31098409
Tmem67 (Meckelin): listed by ConnectomeDB2025; inferred from the human pair; PMID 26035863